EC 4.3.1.24: phenylalanine ammonia-lyase (BRENDA) (part 6 of 7)
Reaction: L-phenylalanine = trans-cinnamate + NH3

Cui, J.; Liang, L.; Han, C.; Lin Liu, R. Stabilization of phenylalanine ammonia lyase from Rhodotorula glutinis by encapsulation in polyethyleneimine-mediated biomimetic silica (2015), Appl. Biochem. Biotechnol., 176, 999-1011 .
Organisms: Rhodotorula glutinis, Rhodotorula glutinis CICC 32917
Substrates and products: L-phenylalanine -> trans-cinnamate + NH3 [Rhodotorula glutinis, Rhodotorula glutinis CICC 32917]
KM: for L-phenylalanine (the Km-value of encapsulated enzyme in biomimetic silica is higher than that of the soluble enzyme due to lower total surface area and increased mass transfer resistance) [Rhodotorula glutinis]; 0.56 mM for L-phenylalanine (pH 8.8, 30°C, soluble enzyme) [Rhodotorula glutinis]; 1.04 mM for L-phenylalanine (pH 8.8, 30°C, encapsulated enzyme) [Rhodotorula glutinis]
pH optimum: 7.7 (assay at) [Rhodotorula glutinis]; 8.8 (encapsulated enzyme, soluble enzyme) [Rhodotorula glutinis]
pH range: 6-10 (pH 6.0: about 60% of maximal activity (immobilized enzyme), about 40% of maximal activity (soluble enzyme), pH 10.0: about 90% of maximal activity (immobilized enzyme), about 80% of maximal activity (soluble enzyme)) [Rhodotorula glutinis]
Temperature optimum: 30 °C (assay at) [Rhodotorula glutinis]; 50 °C (pH-optimum of encapsulated enzyme) [Rhodotorula glutinis]
Temperature range: 30-70 °C (30°C: about 55% of maximal activity (immobilized enzyme), about 35% of maximal activity (soluble enzyme), 70°C: about 55% of maximal activity (immobilized enzyme), about 10% of maximal activity (soluble enzyme)) [Rhodotorula glutinis]
Thermal stability: thermal stability of the enzyme is improved by encapsulation [Rhodotorula glutinis]
Stability: encapsulated enzyme shows high operational stability of 7 reaction cycles [Rhodotorula glutinis]; stability (thermal stability, pH-stability, stability of the enzyme against denaturants and storage stability) is improved by encapsulation [Rhodotorula glutinis]
Storage: 25°C, Tris-HCl buffer solution (pH 8.8), residual activities of soluble and encapsulated enzymes after 20 days are 10% and 46% [Rhodotorula glutinis]
Organic solvents: Ethanol (20%, the soluble enzyme shows approximately 75%, the encapsulated enzyme retains 83% of its original activity) [Rhodotorula glutinis]; SDS (in the presence of 2% SDS, the soluble enzyme shows approximately 10%, the encapsulated enzyme retains 47% of its original activity) [Rhodotorula glutinis]; urea (6 M, the soluble enzyme shows 17%, the encapsulated enzyme retains 25% of its original activity) [Rhodotorula glutinis]

Zhang, F.; Huang, N.; Zhou, L.; Cui, W.; Liu, Z.; Zhu, L.; Liu, Y.; Zhou, Z. Modulating the pH activity profiles of phenylalanine ammonia lyase from Anabaena variabilis by modification of center-near surface residues (2017), Appl. Biochem. Biotechnol., 183, 699-711 .
Organisms: Trichormus variabilis, Trichormus variabilis FACHB-82
Substrates and products: L-phenylalanine -> trans-cinnamate + NH3 [Trichormus variabilis, Trichormus variabilis FACHB-82]
KM: 0.077 mM for L-phenylalanine (37°C, pH 7.5, wild-type enzyme) [Trichormus variabilis]; 0.078 mM for L-phenylalanine (37°C, pH 7.5, mutant enzyme E75L) [Trichormus variabilis]; 0.099 mM for L-phenylalanine (37°C, pH 7.5, mutant enzyme E75A) [Trichormus variabilis]; 0.101 mM for L-phenylalanine (37°C, pH 7.5, mutant enzyme E75Q) [Trichormus variabilis]
kcat: 1.599 s-1 for L-phenylalanine (37°C, pH 7.5, wild-type enzyme) [Trichormus variabilis]; 1.84 s-1 for L-phenylalanine (37°C, pH 7.5, mutant enzyme E75L) [Trichormus variabilis]; 2.399 s-1 for L-phenylalanine (37°C, pH 7.5, mutant enzyme E75A) [Trichormus variabilis]; 2.478 s-1 for L-phenylalanine (37°C, pH 7.5, mutant enzyme E75Q) [Trichormus variabilis]
kcat/KM: 20.77 mM-1 s-1 for L-phenylalanine (37°C, pH 7.5, wild-type enzyme) [Trichormus variabilis]; 23.58 mM-1 s-1 for L-phenylalanine (37°C, pH 7.5, mutant enzyme E75L) [Trichormus variabilis]; 24.26 mM-1 s-1 for L-phenylalanine (37°C, pH 7.5, mutant enzyme E75A) [Trichormus variabilis]; 24.46 mM-1 s-1 for L-phenylalanine (37°C, pH 7.5, mutant enzyme E75Q) [Trichormus variabilis]
Variants: E75A (shift of the pH optimum from pH 8.5 for the wild-type enzyme to pH 7.5 with 35% higher specific activity than that of the wild-type enzyme) [Trichormus variabilis]; E75L (shift of the pH optimum from pH 8.5 for the wild-type enzyme to pH 7.5 with 30% higher specific activity than that of the wild-type enzyme. The half-life of the mutant enzyme at 70°C is prolonged to 190 min from 130 min of the wild-type enzyme. The higher resistance to a low pH of 3.5 and protease make the mutant enzyme a candidate for oral medicine of phenylketonuria) [Trichormus variabilis]; E75Q (shift of the pH optimum from pH 8.5 for the wild-type enzyme to pH 7.5 with 24% higher specific activity than that of the wild-type enzyme. The half-life of the mutant enzyme at 70°C is prolonged to 180 min from 130 min of the wild-type enzyme) [Trichormus variabilis]
pH optimum: 8.5 [Trichormus variabilis]
pH range: 7.3-8.5 (the enzyme maintains 70% of its highest activity (at pH 8.5) when pH decreases to 7.3-7.4) [Trichormus variabilis]
Temperature optimum: 50 °C (wild-type and mutant enzymes E75A, and E75Q) [Trichormus variabilis]
pH stability: 7.5 (after incubation for 12 h in pH 7.5, mutant enzyme E75Q almost kept its initial activity, while the wild-type enzyme loses 15% initial activity) [Trichormus variabilis]
Thermal stability: 70 °C (half-life: 130 min (wild-type enzyme), 190 min (mutant enzyme E75L), 180 min (mutant enzyme E75Q)) [Trichormus variabilis]
Cloning: expression in Escherichia coli BL21 (DE3) [Trichormus variabilis]
Application: medicine (the shift of the pH-optimum from pH 8.5 for the wild-type enzyme to pH 7.5 with 30% higher specific activity than that of the wild-type enzyme, the prolonged half-life of the mutant enzyme at 70°C, the higher resistance to a low pH of 3.5 and protease make the mutant enzyme E75L a candidate for oral medicine of phenylketonuria) [Trichormus variabilis]; pharmacology (the shift of the pH-optimum from pH 8.5 for the wild-type enzyme to pH 7.5 with 30% higher specific activity than that of the wild-type enzyme, the prolonged half-life of the mutant enzyme at 70°C, the higher resistance to a low pH of 3.5 and protease make the mutant enzyme E75L a candidate for oral medicine of phenylketonuria) [Trichormus variabilis]

Ketabchi, S.; Majzoob, S.; Charegani, H. Effect of salicylic acid and methyl jasmonate on phenylalanine ammonia-lyase activity and total phenol in wheat infected by Pratylenchus thornei (2015), Arch. Phytopathol. Plant Protect., 48, 10-17 .
Organisms: Triticum aestivum
Protein: PAL (Q43210) (L.cv. Falat)
Natural substrates and products: L-phenylalanine -> trans-cinnamate + NH3
Expression: down-regulated (the activity of phenylalanine ammonia-lyase decreases in all treatments on the fifth day after inoculation of nematode over control. The reduction is significant in all the treatments except salicylic acid treatment); up-regulated (the second day following inoculation of nematode Pratylenchus thornei, the activity of phenylalanine ammonia-lyase increases significantly compared to control in all treatments. All seedlings treated by both inducers, salicylic acid and methyl jasmonate, show further increase over infected seedlings without inducer. Increasing is significant only in the nematode treatments free of salicylic acid)
Source tissue: seedling
Temperature optimum: 37 °C (assay at)

Zon, J.; Miziak, P. 1-Aminobenzocyclobutene-1-phosphonic acid and related compounds as inhibitors of phenylalanine ammonia-lyase (2017), Chem. Biodivers., 14, e1600488 .
Organisms: Fagopyrum esculentum
Natural substrates and products: L-phenylalanine -> trans-cinnamate + NH3 (enzyme of the plant phenylpropanoid pathway)
Substrates and products: L-phenylalanine -> trans-cinnamate + NH3
Inhibitors (-): (2-amino-2,3-dihydro-1H-inden-2-yl)phosphonic acid (powerful inhibitor); (R)-1-amino-2-phenylethylphosphonic acid; (S)-2-aminooxy-3-phenylpropionic acid; 1-aminobenzocyclobutene-1-phosphonic acid (six times weaker than the inhibitor 1-aminobenzocyclobutene-1-phosphonic acid)
Ki: 0.000047 mM for (2-amino-2,3-dihydro-1H-inden-2-yl)phosphonic acid (pH and temperature not specified in the publication); 0.00032 mM for 1-aminobenzocyclobutene-1-phosphonic acid (pH and temperature not specified in the publication)
Function: metabolism (enzyme of the plant phenylpropanoid pathway)

Li, L.; Yan, K.; Huang, S.; Pan, S.; Chen, G.; Liang, Z. A Novel Phenylalanine Ammonia-Lyase Purified from Rhodosporidium paludigenum PT3 (2017), Chem. Nat. Compd., 53, 406-407 .
Organisms: Rhodotorula paludigena, Rhodotorula paludigena PT3
Substrates and products: L-phenylalanine -> trans-cinnamate + NH3 [Rhodotorula paludigena, Rhodotorula paludigena PT3]; trans-cinnamate + NH3 -> L-phenylalanine [Rhodotorula paludigena, Rhodotorula paludigena PT3]
Subunits: x * 78400, SDS-PAGE [Rhodotorula paludigena]
Molecular weight: 78400 Da (SDS-PAGE) [Rhodotorula paludigena]
Application: drug development (the enzyme can reduce the level of L-Phe in the blood and is a prospective drug for the treatment of phenylketonuria) [Rhodotorula paludigena]; medicine (the enzyme can reduce the level of L-Phe in the blood and is a prospective drug for the treatment of phenylketonuria) [Rhodotorula paludigena]; pharmacology (the enzyme can reduce the level of L-Phe in the blood and is a prospective drug for the treatment of phenylketonuria) [Rhodotorula paludigena]

Parmeggiani, F ; Weise, N.J.; Ahmed, S.T.; Turner, N.J. Synthetic and therapeutic applications of ammonia-lyases and aminomutases (2018), Chem. Rev., 118, 73-118 .
Organisms: Taxus chinensis
Protein: Q68G83 (i.e. Taxus chinensis)
Natural substrates and products: trans-cinnamate + NH3 <=> L-phenylalanine
Substrates and products: TcPAM catalyzes the isomerization of alpha-phenylalanine to beta-phenylalanine through exchanging the position of the amine group (Calpha -> Cbeta) and pro-3S hydrogen proton (Cbeta -> Calpha) with retention of the configuration at the reaction termini, which requires reorientation after deamination of L-phenylalanine to trans-cinnamic acid in which the reface of the Cbeta and the si-face of the Cbeta carton atoms are positioned for amine readdition and reprotonation. The enzyme TcPAM (EC 5.4.3.10) also catalyzes the regioselective hydroamination of transcinnamic acid (t-CA) to yield L-beta-Phe, TcPAL. The final product mixture consists of both alpha- and beta-Phe owing to low regioselectivity of the enzyme. Substrate docking; trans-cinnamate + NH3 <=> L-alpha-phenylalanine + L-beta-phenylalanine
Cofactors: 3,5-dihydro-5-methylidene-4H-imidazol-4-one (i.e. MIO, essential cofactor)
KM: amination reaction kinetic parameters of wild-type PAM and mutants, all with an enantiomeric excess of over 99% (ee). Michaelis-Menten kinetics of formation of alpha- and beta-phenylalanine from trans-cinnamate
Variants: L108E (site-directed mutagenesis, the mutant shows reduced activity with trans-cinnamate compared to wild-type enzyme); L108E/N458F (site-directed mutagenesis, the mutant shows reduced activity with trans-cinnamate compared to wild-type enzyme); N458F (site-directed mutagenesis, the mutant shows reduced activity with trans-cinnamate compared to wild-type enzyme); N458L (site-directed mutagenesis, the mutant shows reduced activity with trans-cinnamate compared to wild-type enzyme)
pH optimum: 7.5 (assay at)
Temperature optimum: 40 °C (assay at)
Cloning: recombinant expression of His-tagged wild-type and mutant enzymes in Escherichia coli strain BL21(DE3), subcloning in Escherichia coli strain JM109
Purification: recombinant His-tagged wild-type and mutant enzymes from Escherichia coli strain BL21(DE3) by nickel affinity chromatography and dialysis
Names used: cf. EC 5.4.3.10, phenylalanine aminomutase; PAL; phenylalanine ammonia lyase

Weiser, D.; Bencze, L.C.; Banoczi, G.; Ender, F.; Kiss, R.; Kokai, E.; Szilagyi, A.; Vertessy, B.G.; Farkas, O.e.; Paizs, C.; Poppe, L. Phenylalanine ammonia-lyase-catalyzed deamination of an acyclic amino acid enzyme mechanistic studies aided by a novel microreactor filled with magnetic nanoparticles (2015), ChemBioChem, 16, 2283-2288 .
Organisms: Petroselinum crispum
Substrates and products: (E)-pent-2-ene-4-ynoate + NH3 <=> L-propargylglycine; L-phenylalanine <=> trans-cinnamate + NH3 (reversibility of the reaction is demonstrated for the natural substrate L-Phe at an ammonium carbonate concentration as low as 0.1 M); L-propargylglycine <=> (E)-pent-2-ene-4-ynoate + NH3; trans-cinnamate + NH3 <=> L-phenylalanine
Cofactors: 3,5-dihydro-5-methylidene-4H-imidazol-4-one (electrophilic prosthetic group)
KM: 0.52 mM for L-phenylalanine (pH 8.8, 30°C); 16 mM for L-propargylglycine (pH 8.8, 30°C)
kcat: 0.37 s-1 for L-propargylglycine (pH 8.8, 30°C); 2.28 s-1 for L-phenylalanine (pH 8.8, 30°C)
Names used: PAL

Ganapathy, G.; Keerthi, D.; Nair, R.; Pillai, P. Correlation of phenylalanine ammonia lyase (PAL) and tyrosine ammonia lyase (TAL) activities to phenolics and curcuminoid content in ginger and its wild congener, Zingiber zerumbet following Pythium myriotylum infection (2016), Eur. J. Plant Pathol., 145, 777-785 .
Organisms: Zingiber officinale Rosc., Zingiber zerumbet, Zingiber zerumbet L. Smith
Protein: Q1ZZ95 [Zingiber officinale Rosc.]
Natural substrates and products: L-phenylalanine -> trans-cinnamate + NH3 (rate-limiting enzyme of phenolic biosynthetic pathway) [Zingiber zerumbet, Zingiber officinale Rosc., Zingiber zerumbet L. Smith]
Substrates and products: L-phenylalanine -> trans-cinnamate + NH3 [Zingiber zerumbet, Zingiber officinale Rosc., Zingiber zerumbet L. Smith]
Specific activity: in the ginger cultivar Zingiber officinale, the inherent phenylalanine ammonia lyase specific activity is observed to be higher (24.2 mg/l) compared to the wild taxon (4.2 U/mg) [Zingiber zerumbet, Zingiber officinale Rosc.]
Function: metabolism (rate-limiting enzyme of phenolic biosynthetic pathway) [Zingiber zerumbet, Zingiber officinale Rosc.]
Expression: down-regulated (a gradual decrease in both phenylalanine ammonia lyase and tyrosine ammonia lyase activities are observed following infection of rhizomes of Zingiber officinale with Pythium myriotylum. This is in contrast to the gradual increase in phenylalanine ammonia lyase and tyrosine ammonia lyase specific activity after 5 days post infection in the wild taxon Zingiber zerumbet) [Zingiber zerumbet, Zingiber officinale Rosc.]; up-regulated (a gradual decrease in both phenylalanine ammonia lyase and tyrosine ammonia lyase activities are observed following infection of rhizomes of Zingiber officinale with Pythium myriotylum. This is in contrast to the gradual increase in phenylalanine ammonia lyase and tyrosine ammonia lyase specific activity after 5 days post infection in the wild taxon Zingiber zerumbet) [Zingiber zerumbet, Zingiber officinale Rosc.]
Names used: PAL [Zingiber zerumbet, Zingiber officinale Rosc.]

Sirin, S.; Aydas, S.B.; Aslim, B. Biochemical evaluation of phenylalanine ammonia lyase from endemic plant Cyathobasis fruticulosa (Bunge) Aellen. for the dietary treatment of phenylketonuria (2016), Food Technol. Biotechnol., 54, 296-303 .
Organisms: Cyathobasis fruticulosa
Protein: Bunge Aellen.
Natural substrates and products: L-phenylalanine -> trans-cinnamate + NH3
Metals and ions: NaCl (optimum is 200 mM)
Specific activity: 98.6 µmol/min/mg (pH 8.8, 37°C)
Subunits: heterotetramer (x * 70000 + X * 23000, SDS-PAGE)
Temperature optimum: 37 °C
Storage: -20°C, 12 months, about 35% loss of activity; 23°C, 90% loss of activity after 5 days; 4°C, 35% loss of activity after 5 days
Application: food industry (the enzyme from Cyathobasis fruticulosa is a potential candidate for serial production of dietary food and biotechnological products); medicine (enzyme substitution therapy with the phenylalanine ammonia lyase is a new approach to the treatment of patients with phenylketonuria); pharmacology (enzyme substitution therapy with the phenylalanine ammonia lyase is a new approach to the treatment of patients with phenylketonuria)
Names used: PAL

Li, W.; Yang, Y.; Qiao, C.; Zhang, G.; Luo, Y. Functional characterization of phenylalanine ammonia-lyase- and cinnamate 4-hydroxylase-encoding genes from Lycoris radiata, a galanthamine-producing plant (2018), Int. J. Biol. Macromol., 117, 1264-1279 .
Organisms: Lycoris radiata
Protein: PAL (B9VU66)
Natural substrates and products: L-phenylalanine -> trans-cinnamate + NH3 (the enzyme is involved in the biosynthesis of galanthamine)
Substrates and products: 3-chloro-L-phenylalanine -> 3-chloro-trans-cinnamate + NH3; 4-fluoro-L-phenylalanine -> 4-fluoro-trans-cinnamate + NH3; L-phenylalanine -> trans-cinnamate + NH3; trans-cinnamate + NH3 -> L-phenylalanine
Cofactors: 3,5-dihydro-5-methylidene-4H-imidazol-4-one (dependent on)
Metals and ions: Ca2+; Co2+ (1 mM, about 50% activation); K+ (1 mM, about 5% activation)
Inhibitors (-): Ca2+ (1 mM, about 5% loss of activity); Cu2+ (1 mM, about 50% loss of activity); Fe2+ (1 mM, about 20% loss of activity); Fe3+ (1 mM, about 10% loss of activity); Mn2+ (1 mM, about 10% loss of activity); Na+ (1 mM, about 20% loss of activity); Zn2+ (1 mM, about 80% loss of activity)
kcat/KM: 0.51 mM-1 s-1 for L-phenylalanine (pH 8.8, 37°C); 0.81 mM-1 s-1 for 3-chloro-L-phenylalanine (pH 8.8, 37°C); 0.84 mM-1 s-1 for 4-fluoro-L-phenylalanine (pH 8.8, 37°C)
Function: metabolism (the enzyme is involved in the biosynthesis of galanthamine, a Amaryllidaceae alkaloid, that is a clinically used drug for the treatment of Alzheimer's disease)
Source tissue: bulb (high transcript level); flower (the transcriptional level of LrPAL3 is positively associated with the galanthamine contents within the leaves and flowers, which suggested that the expression and function is coregulated and involved in the biosynthesis of galanthamine); leaf (the transcriptional level of LrPAL3 is positively associated with the galanthamine contents within the leaves and flowers, which suggested that the expression and function is coregulated and involved in the biosynthesis of galanthamine); root (low transcript level)
pH optimum: 8.5-9.5
pH range: 7-11 (pH 7.0: about 45% of maximal activity, pH 11.0: about 70% of maximal activity)
Temperature optimum: 37 °C
Temperature range: 30-45 °C (30°C: about 40% of maximal activity, 45°C: about 65% of maximal activity)
Cloning: overexpression in Escherichia coli
Names used: LrPAL3; Phe ammonia-lyase

Dressen, A.; Hilberath, T.; Mackfeld, U.; Billmeier, A.; Rudat, J.; Pohl, M. Phenylalanine ammonia lyase from Arabidopsis thaliana (AtPAL2) A potent MIO-enzyme for the synthesis of non-canonical aromatic alpha-amino acids Part I Comparative characterization to the enzymes from Petroselinum crispum (PcPAL1) and Rhodosporidium to the enzymes from Petroselinum crispum (PcPAL1) and Rhodosporidium toruloides (RtPAL) (2017), J. Biotechnol., 258, 148-157 .
Organisms: Arabidopsis thaliana, Petroselinum crispum
Protein: PAL2 (P45724) [Arabidopsis thaliana]; PAL1 (P24481) [Petroselinum crispum]
Substrates and products: 2-chloro-trans-cinnamate + NH3 -> 2-chloro-L-phenylalanine (50.5% conversion) [Petroselinum crispum]; 2-chloro-trans-cinnamate + NH3 -> 2-chloro-L-phenylalanine (96.4% conversion) [Arabidopsis thaliana]; 2-fluoro-trans-cinnamate + NH3 -> 2-fluoro-L-phenylalanine (95.8% conversion) [Petroselinum crispum]; 2-fluoro-trans-cinnamate + NH3 -> 2-fluoro-L-phenylalanine (96.1% conversion) [Arabidopsis thaliana]; 2-hydroxy-trans-cinnamate + NH3 -> 2-hydroxy-L-phenylalanine (15.5% conversion) [Petroselinum crispum]; 2-hydroxy-trans-cinnamate + NH3 -> 2-hydroxy-L-phenylalanine (22.0% conversion) [Arabidopsis thaliana]; 2-methoxy-trans-cinnamate + NH3 -> 2-methoxy-L-phenylalanine (54.6% conversion) [Petroselinum crispum]; 2-methoxy-trans-cinnamate + NH3 -> 2-methoxy-L-phenylalanine (52.7% conversion) [Arabidopsis thaliana]; 3-chloro-trans-cinnamate + NH3 -> 3-chloro-L-phenylalanine (91.7% conversion) [Petroselinum crispum]; 3-chloro-trans-cinnamate + NH3 -> 3-chloro-L-phenylalanine (92.6% conversion) [Arabidopsis thaliana]; 3-fluoro-trans-cinnamate + NH3 -> 3-fluoro-L-phenylalanine (52.1% conversion) [Petroselinum crispum]; 3-fluoro-trans-cinnamate + NH3 -> 3-fluoro-L-phenylalanine (91.2% conversion) [Arabidopsis thaliana]; 3-hydroxy-trans-cinnamate + NH3 -> 3-hydroxy-L-phenylalanine (70.6% conversion) [Arabidopsis thaliana]; 3-hydroxy-trans-cinnamate + NH3 -> 3-hydroxy-L-phenylalanine (85.7% conversion) [Petroselinum crispum]; 3-methoxy-trans-cinnamate + NH3 -> 3-methoxy-L-phenylalanine (85.0% conversion) [Arabidopsis thaliana]; 3-methoxy-trans-cinnamate + NH3 -> 3-methoxy-L-phenylalanine (85.7% conversion) [Petroselinum crispum]; 4-chloro-trans-cinnamate + NH3 -> 4-chloro-L-phenylalanine (89.1% conversion) [Petroselinum crispum]; 4-chloro-trans-cinnamate + NH3 -> 4-chloro-L-phenylalanine (91.7% conversion) [Arabidopsis thaliana]; 4-fluoro-trans-cinnamate + NH3 -> 4-fluoro-L-phenylalanine (65.9% conversion) [Petroselinum crispum]; 4-fluoro-trans-cinnamate + NH3 -> 4-fluoro-L-phenylalanine (84.7% conversion) [Arabidopsis thaliana]; 4-hydroxy-trans-cinnamate + NH3 -> 4-hydroxy-L-phenylalanine (0.8% conversion) [Petroselinum crispum]; 4-hydroxy-trans-cinnamate + NH3 -> 4-hydroxy-L-phenylalanine (0.9% conversion) [Arabidopsis thaliana]; 4-methoxy-trans-cinnamate + NH3 -> 4-methoxy-L-phenylalanine (6.4% conversion) [Petroselinum crispum]; 4-methoxy-trans-cinnamate + NH3 -> 4-methoxy-L-phenylalanine (2.5% conversion) [Arabidopsis thaliana]; L-phenylalanine <=> trans-cinnamate + NH3 (the enzyme is specific for L-phenylalanine) [Petroselinum crispum]; L-phenylalanine -> trans-cinnamate + NH3 (the enzyme is specific for L-phenylalanine, and shows low activity with L-tyrosine) [Arabidopsis thaliana]; L-tyrosine -> trans-p-hydroxycinnamate + NH3 (the enzyme is specific for L-phenylalanine, and shows low activity with L-tyrosine) [Arabidopsis thaliana]; trans-cinnamate + NH3 <=> L-phenylalanine (85.2% conversion) [Petroselinum crispum]; trans-cinnamate + NH3 -> L-phenylalanine (89.6% conversion) [Arabidopsis thaliana]
Cofactors: 3,5-dihydro-5-methylidene-4H-imidazol-4-one (the cofactor is regenerated during the reaction cycle and thus does not require external cofactor regeneration) [Arabidopsis thaliana]
KM: 0.05 mM for L-phenylalanine (pH 8.8, 30°C) [Arabidopsis thaliana, Petroselinum crispum]; 0.05 mM for trans-cinnamate (pH 10, 30°C) [Arabidopsis thaliana, Petroselinum crispum]; 1.68 mM for L-tyrosine (pH 8.8, 30°C) [Arabidopsis thaliana]
kcat: 0.05 s-1 for L-tyrosine (pH 8.8, 30°C) [Arabidopsis thaliana]; 0.39 s-1 for trans-cinnamate (pH 10, 30°C) [Arabidopsis thaliana]; 0.46 s-1 for trans-cinnamate (pH 10, 30°C) [Petroselinum crispum]; 2.6 s-1 for L-phenylalanine (pH 8.8, 30°C) [Arabidopsis thaliana]; 2.64 s-1 for L-phenylalanine (pH 8.8, 30°C) [Petroselinum crispum]
kcat/KM: 0.03 mM-1 s-1 for L-tyrosine (pH 8.8, 30°C) [Arabidopsis thaliana]; 8.19 mM-1 s-1 for trans-cinnamate (pH 10, 30°C) [Arabidopsis thaliana]; 9.13 mM-1 s-1 for trans-cinnamate (pH 10, 30°C) [Petroselinum crispum]; 55.06 mM-1 s-1 for L-phenylalanine (pH 8.8, 30°C) [Petroselinum crispum]; 56.62 mM-1 s-1 for L-phenylalanine (pH 8.8, 30°C) [Arabidopsis thaliana]
pH optimum: 8-9 (deamination activity) [Arabidopsis thaliana]; 8-9 (deamination and amination activity) [Petroselinum crispum]; 10.5 (amination activity) [Arabidopsis thaliana]
Temperature optimum: 55-60 °C (deamination activity) [Arabidopsis thaliana, Petroselinum crispum]
Temperature range: 30-55 °C (increase of deamination activity from 30°C-55°C) [Arabidopsis thaliana, Petroselinum crispum]
Thermal stability: 30 °C (half-life: 3.4 days) [Petroselinum crispum]; 30 °C (half-life: 4.6 days) [Arabidopsis thaliana]
Cloning: expression in Escherichia coli BL21 (DE3) [Arabidopsis thaliana, Petroselinum crispum]
Application: drug development (AtPAL2 is a very good catalyst for the formation of 3-fluoro-L-phenylalanine, 4-fluoro-L-phenylalanine and 2-chloro-L-phenylalanine. Such noncanonical amino acids are valuable building blocks for the formation of various drug molecules) [Arabidopsis thaliana]; synthesis (AtPAL2 is a very good catalyst for the formation of 3-fluoro-L-phenylalanine, 4-fluoro-L-phenylalanine and 2-chloro-L-phenylalanine. Such noncanonical amino acids are valuable building blocks for the formation of various drug molecules) [Arabidopsis thaliana]
Names used: AtPAL2 [Arabidopsis thaliana]; PcPAL1 [Petroselinum crispum]

Dressen, A.; Hilberath, T.; Mackfeld, U.; Rudat, J.; Pohl, M. Phenylalanine ammonia lyase from Arabidopsis thaliana (AtPAL2) A potent MIO-enzyme for the synthesis of non-canonical aromatic alpha-amino acids. Part II Application in different reactor concepts for the production of (S)-2-chloro-phenylalanine (2017), J. Biotechnol., 258, 158-166 .
Organisms: Arabidopsis thaliana
Protein: PAL2 (P45724)
Substrates and products: 2-chloro-trans-cinnamate + NH3 -> 2-chloro-L-phenylalanine
Application: pharmacology (the enzyme is specifically advantageous for the production of the hypertension drug 2-chloro-L-phenylalanine); synthesis (the enzyme is specifically advantageous for the production of 2-chloro-L-phenylalanine, an important intermediate for the synthesis of angiotensin 1-converting enzyme inhibitors)
Names used: AtPAL2

Zhang, X.; Liu, C.J. Multifaceted regulations of gateway enzyme phenylalanine ammonia-lyase in the biosynthesis of phenylpropanoids (2015), Mol. Plant, 8, 17-27 .
Organisms: Arabidopsis thaliana
Protein: PAL1 (P35510), PAL2 (P45724), PAL3 (P45725), PAL4 (Q9SS45)
Natural substrates and products: L-phenylalanine -> trans-cinnamate + NH3 (the enzyme is involved in phenylpropanoid biosynthesis)
Substrates and products: L-phenylalanine -> trans-cinnamate + NH3
Function: malfunction (the pal1 pal2 double knockout mutant is almost devoid of flavonoids); metabolism (AtPAL isogenes differentially respond to environmental stresses and AtPAL1 and AtPAL2 have functional specialization in environmentally triggered phenolic synthesis); metabolism (isogenes AtPAL1, 2, and 4 show close association with lignin biosynthesis); metabolism (the enzyme is involved in phenylpropanoid biosynthesis. The gateway enzyme plays a key role in mediating carbon flux from primary metabolism into the phenylpropanoid pathway)
Expression: isogenes AtPAL-1, -2, and -4 have much higher expression levels than AtPAL-3; up-regulated (nitrogen depletion induces the expression of PAL1 and PAL2)
Source tissue: inflorescence (vascular tissue, AtPAL1 and AtPAL2); leaf (vascular tissue, AtPAL1 and AtPAL2); root (vascular tissue, AtPAL1 and AtPAL2); seedling (AtPAL1 and AtPAL2); vascular tissue (AtPAL1 and AtPAL2)
Post-translational modification: ubiquitination
Names used: AtPAL-1; AtPAL-2; AtPAL-3; AtPAL-4

Zhu, Q.; Xie, X.; Lin, H.; Sui, S.; Shen, R.; Yang, Z.; Lu, K.; Li, M.; Liu, Y.G. Isolation and functional characterization of a phenylalanine ammonia-lyase gene (SsPAL1) from Coleus (Solenostemon scutellarioides (L.) Codd) (2015), Molecules, 20, 16833-16851 .
Organisms: Coleus scutellarioides
Protein: PAL1 (L0BXX7)
Natural substrates and products: L-phenylalanine -> trans-cinnamate + NH3 (the enzyme is involved in the phenylpropanoid pathway and plays important roles in the secondary metabolisms, development and defense of plants)
Substrates and products: L-phenylalanine -> trans-cinnamate + NH3
Function: metabolism (the enzyme is involved in the phenylpropanoid pathway and plays important roles in the secondary metabolisms, development and defense of plants)
Expression: up-regulated (SsPAL1 was constitutively expressed and is enhanced by light and different abiotic factors)
Localisation: cytosol
Subunits: x * 83000, recombinant enzyme including 6 KDa for tags, SDS-PAGE
Molecular weight: 83000 Da (recombinant enzyme including 6 KDa for tags, SDS-PAGE)
pH optimum: 8.2
pH range: 7.8-9 (pH 7.8: about 75% of maximal activity, pH 9.0: about 70% of maximal activity)
Temperature optimum: 60 °C
Temperature range: 30-70 °C (30°C: about 55% of maximal activity, 70°C: about 70% of maximal activity)
Cloning: expression in Escherichia coli
Names used: SsPAL1

Bencze, L.C.; Filip, A.; Banoczi, G.; Tosa, M.I.; Irimie, F.D.; Gellert, A.; Poppe, L.; Paizs, C. Expanding the substrate scope of phenylalanine ammonia-lyase from Petroselinum crispum towards styrylalanines (2017), Org. Biomol. Chem., 15, 3717-3727 .
Organisms: Petroselinum crispum
Substrates and products: L-phenylalanine -> trans-cinnamate + NH3; L-styrylalanine -> (styryl)acrylic acid + NH3; rac-(E)-2-amino-5-(4-chlorophenyl)pent-4-enoic acid -> (2E,4E)-5-(4-chlorophenyl)penta-2,4-dienoic acid + NH3; rac-(E)-2-amino-5-phenylpent-4-enoic acid -> (2E,4E)-5-phenylpenta-2,4-dienoic acid + NH3
KM: 0.0783 mM for rac-(E)-2-amino-5-(4-chlorophenyl)pent-4-enoic acid (pH 8.8, 30°C, mutant enzyme F137V); 0.083 mM for L-phenylalanine (pH 8.8, 30°C, wild-type enzyme); 0.086 mM for L-phenylalanine (pH 8.8, 30°C, mutant enzyme F137V); 0.154 mM for rac-(E)-2-amino-5-(4-chlorophenyl)pent-4-enoic acid (pH 8.8, 30°C, wild-type enzyme); 0.186 mM for L-styrylalanine (pH 8.8, 30°C, mutant enzyme F137V); 0.201 mM for rac-(E)-2-amino-5-phenylpent-4-enoic acid (pH 8.8, 30°C, mutant enzyme F137V); 0.395 mM for rac-(E)-2-amino-5-phenylpent-4-enoic acid (pH 8.8, 30°C, wild-type enzyme); 1.173 mM for L-styrylalanine (pH 8.8, 30°C, mutant enzyme F137A); 1.732 mM for L-phenylalanine (pH 8.8, 30°C, mutant enzyme F137A); 4.12 mM for L-styrylalanine (pH 8.8, 30°C, mutant enzyme F137G); 4.384 mM for L-styrylalanine (pH 8.8, 30°C, wild-type enzyme); 4.969 mM for L-phenylalanine (pH 8.8, 30°C, mutant enzyme F137G)
kcat: 0.00024 s-1 for rac-(E)-2-amino-5-(4-chlorophenyl)pent-4-enoic acid (pH 8.8, 30°C, wild-type enzyme); 0.0062 s-1 for rac-(E)-2-amino-5-phenylpent-4-enoic acid (pH 8.8, 30°C, wild-type enzyme); 0.0345 s-1 for L-styrylalanine (pH 8.8, 30°C, mutant enzyme F137G); 0.0471 s-1 for L-styrylalanine (pH 8.8, 30°C, wild-type enzyme); 0.052 s-1 for L-phenylalanine (pH 8.8, 30°C, mutant enzyme F137G); 0.0786 s-1 for rac-(E)-2-amino-5-(4-chlorophenyl)pent-4-enoic acid (pH 8.8, 30°C, mutant enzyme F137V); 0.132 s-1 for L-styrylalanine (pH 8.8, 30°C, mutant enzyme F137A); 0.173 s-1 for L-phenylalanine (pH 8.8, 30°C, mutant enzyme F137V); 0.276 s-1 for rac-(E)-2-amino-5-phenylpent-4-enoic acid (pH 8.8, 30°C, mutant enzyme F137V); 0.283 s-1 for L-phenylalanine (pH 8.8, 30°C, mutant enzyme F137A); 0.422 s-1 for L-styrylalanine (pH 8.8, 30°C, mutant enzyme F137V); 0.694 s-1 for L-phenylalanine (pH 8.8, 30°C, wild-type enzyme)
kcat/KM: 0.0015 mM-1 s-1 for rac-(E)-2-amino-5-(4-chlorophenyl)pent-4-enoic acid (pH 8.8, 30°C, wild-type enzyme); 0.0083 mM-1 s-1 for L-styrylalanine (pH 8.8, 30°C, mutant enzyme F137G); 0.0104 mM-1 s-1 for L-phenylalanine (pH 8.8, 30°C, mutant enzyme F137G); 0.0107 mM-1 s-1 for L-styrylalanine (pH 8.8, 30°C, wild-type enzyme); 0.0156 mM-1 s-1 for rac-(E)-2-amino-5-phenylpent-4-enoic acid (pH 8.8, 30°C, wild-type enzyme); 0.1125 mM-1 s-1 for L-styrylalanine (pH 8.8, 30°C, mutant enzyme F137A); 0.163 mM-1 s-1 for L-phenylalanine (pH 8.8, 30°C, mutant enzyme F137A); 1.004 mM-1 s-1 for rac-(E)-2-amino-5-(4-chlorophenyl)pent-4-enoic acid (pH 8.8, 30°C, mutant enzyme F137V); 1.373 mM-1 s-1 for rac-(E)-2-amino-5-phenylpent-4-enoic acid (pH 8.8, 30°C, mutant enzyme F137V); 2.011 mM-1 s-1 for L-phenylalanine (pH 8.8, 30°C, mutant enzyme F137V); 2.269 mM-1 s-1 for L-styrylalanine (pH 8.8, 30°C, mutant enzyme F137V); 8.361 mM-1 s-1 for L-phenylalanine (pH 8.8, 30°C, wild-type enzyme)
Variants: F137V (the mutant enzyme can transform L-styrylalanine with comparable activity to that of the wild-type enzyme with L-phenylalanine. Ammonia elimination from L-styrylalanine by the non-mutated wild-type enzyme takes place with a 777fold lower kcat/KM value than the deamination of the natural substrate, L-phenylalanine. The mutant enzyme shows enhanced catalytic efficiency in the ammonia elimination reaction of several racemic styrylalanine derivatives)
pH optimum: 8.8 (assay at)
Temperature optimum: 30 °C (assay at)